MNXR206282: reaction in the MetaNetX namespace

Reaction: PC(16:1(9E)/0:0) (MNXM1511681) + R total 2 position (MNXM1563867) = Phosphatidylcholine (MNXM1564056) + H2O (WATER)
Not balanced or not checked.
Compounds:
- PC(16:1(9E)/0:0) (MNXM1511681; hmdb:HMDB0256155), C24H48NO7P, charge 0, SMILES CCCCCCC=CCCCCCCCC(=O)OCC(O)COP(=O)([O-])OCC[N+](C)(C)C
- R total 2 position (MNXM1563867; vmhM:Rtotal2), CO2*, charge -1, SMILES [*]C(=O)[O-]
- Phosphatidylcholine (MNXM1564056; vmhM:pchol_hs), C10H18NO8P*2, charge 0, SMILES [*]C(=O)OCC(COP(=O)([O-])OCC[N+](C)(C)C)OC([*])=O
- H2O (WATER; mnx:WATER), H2O, charge 0, SMILES [H]O[H]

The same reaction in each source database:
- VMH PCHOLPALME_HSPLA2: Water + Phosphatidylcholine => h + R total 2 position + 1-Palmitoleoylglycerophosphocholine (Delta 9)
